Curated chemical-gene interactions, Comparative Toxicogenomics Database
Organism: Homo sapiens

The compound binds to protein:
- ALB (PMID 12649042)

Compound: 2,4-dichlorophenoxyacetyl-S-acyl-CoA thioester (MeSH C473625)
